L-Serine
KEGG compound C00065
Also called: L-2-Amino-3-hydroxypropionic acid; L-3-Hydroxy-alanine; Serine

Properties
  Formula: C3H7NO3
  Exact mass: 105.0426
  Mol weight: 105.09

Reactions
  L-Serine <=> Pyruvate + Ammonia (R00220, EC 4.3.1.17, 4.3.1.19)
  L-Serine + NAD+ + H2O <=> Hydroxypyruvate + Ammonia + NADH + H+ (R00581, EC 1.4.1.7)
  O-Phospho-L-serine + H2O <=> L-Serine + Orthophosphate (R00582, EC 3.1.3.3)
  Diphosphate + L-Serine <=> Orthophosphate + O-Phospho-L-serine (R00584, EC 2.7.1.80)
  L-Serine + Pyruvate <=> Hydroxypyruvate + L-Alanine (R00585, EC 2.6.1.51)
  L-Serine + Acetyl-CoA <=> O-Acetyl-L-serine + CoA (R00586, EC 2.3.1.30)
  L-Serine + Glyoxylate <=> Hydroxypyruvate + Glycine (R00588, EC 2.6.1.45)
  L-Serine <=> D-Serine (R00589, EC 5.1.1.10, 5.1.1.18)
  L-Serine <=> Dehydroalanine + H2O (R00590, EC 4.3.1.17)
  L-Serine + Indole <=> L-Tryptophan + H2O (R00674, EC 4.2.1.122, 4.2.1.20)
  L-Serine + Hydrogen sulfide <=> L-Cysteine + H2O (R00891, EC 4.2.1.22)
  5,10-Methylenetetrahydrofolate + Glycine + H2O <=> Tetrahydrofolate + L-Serine (R00945, EC 2.1.2.1)
  Palmitoyl-CoA + L-Serine <=> 3-Dehydrosphinganine + CoA + CO2 (R01281, EC 2.3.1.50)
  L-Serine + L-Homocysteine <=> Cystathionine + H2O (R01289, EC 4.2.1.22)
  L-Serine + L-Homocysteine <=> L-Cystathionine + H2O (R01290, EC 4.2.1.22)
  CDP-diacylglycerol + L-Serine <=> CMP + Phosphatidylserine (R01800, EC 2.7.8.8)
  L-Serine + Pyrazole <=> 3-(Pyrazol-1-yl)-L-alanine + H2O (R02378, EC 4.2.1.50)
  CDP-ethanolamine + L-Serine <=> CMP + L-Serine-phosphoethanolamine (R02563, EC 2.7.8.4)
  L-Serine + Indoleglycerol phosphate <=> L-Tryptophan + D-Glyceraldehyde 3-phosphate + H2O (R02722, EC 4.2.1.20)
  L-Serine-phosphoethanolamine + H2O <=> L-Serine + Ethanolamine phosphate (R02817, EC 3.1.4.13)
  ATP + L-Serine + tRNA(Ser) <=> AMP + Diphosphate + L-Seryl-tRNA(Ser) (R03662, EC 6.1.1.11)
  L-Cysteine + 'Activated' tRNA <=> L-Serine + tRNA containing a thionucleotide (R03923, EC 2.8.1.4)
  L-Serine + Selenohomocysteine <=> L-Selenocystathionine + H2O (R04942, EC 4.2.1.22)
  L-Serine + NADP+ <=> 2-Aminomalonate semialdehyde + NADPH + H+ (R06126, EC 1.1.1.276)
  Phosphatidylethanolamine + L-Serine <=> Phosphatidylserine + Ethanolamine (R07376, EC 2.7.8.29)
  Phosphatidylcholine + L-Serine <=> Phosphatidylserine + Choline (R07377)
  6 ATP + 3 2,3-Dihydroxybenzoate + 3 L-Serine <=> Enterochelin + 6 AMP + 6 Diphosphate (R07644, EC 6.3.2.14)
  ATP + L-Serine + tRNA(Sec) <=> AMP + Diphosphate + L-Seryl-tRNA(Sec) (R08218, EC 6.1.1.11)
  L-Serine + 5,6,7,8-Tetrahydromethanopterin <=> 5,10-Methylenetetrahydromethanopterin + Glycine + H2O (R09099, EC 2.1.2.1)
  CDP-2,3-bis-(O-geranylgeranyl)-sn-glycerol + L-Serine <=> CMP + 2,3-Bis-(O-geranylgeranyl)-sn-glycero-1-phospho-L-serine (R10255, EC 2.7.8.38)
  CDP-2,3-bis-(O-phytanyl)-sn-glycerol + L-Serine <=> CMP + 2,3-Bis-(O-phytanyl)-sn-glycero-1-phospho-L-serine (R10441, EC 2.7.8.38)
  5 ATP + 3 L-4-Hydroxyphenylglycine + L-Arginine + L-Serine + H2O <=> 5 AMP + 5 Diphosphate + Nocardicin G + L-4-Hydroxyphenylglycyl-L-arginine (R10880)
  L-Serine + NADP+ <=> Aminoacetaldehyde + CO2 + NADPH + H+ (R10984, EC 1.1.1.276)
  L-Serine + NAD+ <=> 2-Aminomalonate semialdehyde + NADH + H+ (R10985, EC 1.1.1.387)
  L-Serine + NAD+ <=> Aminoacetaldehyde + CO2 + NADH + H+ (R10986, EC 1.1.1.387)
  Pyrrolyl-2-carboxyl-S-[acyl-carrier protein] + Malonyl-CoA + L-Serine <=> 4-Hydroxy-2,2'-bipyrrole-5-methanol + CoA + Acyl-carrier protein + 2 CO2 + H2O (R11667)
  ADP + L-Serine <=> AMP + O-Phospho-L-serine (R12342, EC 2.7.1.226)
  ATP + L-Serine <=> ADP + O-Phospho-L-serine (R12344, EC 2.7.1.225)
  L-Serine <=> Ethanolamine + CO2 (R12757, EC 4.1.1.-)
  ATP + L-Serine <=> Diphosphate + (L-Seryl)adenylate (R12779, EC 6.2.1.72)
  ATP + L-Serine + Peptidyl-carrier protein <=> AMP + Diphosphate + L-Seryl-[peptidyl-carrier protein] (R12781, EC 6.2.1.72)
  L-Serine <=> Aminomalonyl-[acp] (R13249)

Pathways
  Glycine, serine and threonine metabolism (map00260)
  Monobactam biosynthesis (map00261)
  Cysteine and methionine metabolism (map00270)
  Cyanoamino acid metabolism (map00460)
  D-Amino acid metabolism (map00470)
  Glycerophospholipid metabolism (map00564)
  Sphingolipid metabolism (map00600)
  Glyoxylate and dicarboxylate metabolism (map00630)
  One carbon pool by folate (map00670)
  Methane metabolism (map00680)
  Sulfur metabolism (map00920)
  Aminoacyl-tRNA biosynthesis (map00970)
  Biosynthesis of various siderophores (map00975)
  Biosynthesis of various antibiotics (map00998)
  Nonribosomal peptide structures (map01054)
  Biosynthesis of plant secondary metabolites (map01060)
  Metabolic pathways (map01100)
  Biosynthesis of secondary metabolites (map01110)
  Microbial metabolism in diverse environments (map01120)
  Carbon metabolism (map01200)
  Biosynthesis of amino acids (map01230)
  Biosynthesis of cofactors (map01240)
  Vancomycin resistance (map01502)
  ABC transporters (map02010)
  Sphingolipid signaling pathway (map04071)
  Protein digestion and absorption (map04974)
  Mineral absorption (map04978)
  Central carbon metabolism in cancer (map05230)

Modules
  Serine biosynthesis, glycerate-3P => serine (M00020)
  Cysteine biosynthesis, serine => cysteine (M00021)
  Methionine degradation (M00035)
  Ceramide biosynthesis (M00094)
  Cysteine biosynthesis, homocysteine + serine => cysteine (M00338)
  Formaldehyde assimilation, serine pathway (M00346)
  Photorespiration (M00532)
  Nocardicin A biosynthesis, L-pHPG + arginine + serine => nocardicin A (M00736)
  Cycloserine biosynthesis, arginine/serine => cycloserine (M00785)
  Staphyloferrin B biosynthesis, L-serine => staphyloferrin B (M00875)
  Betaine degradation, bacteria, betaine => pyruvate (M00975)
  Achromobactin biosynthesis, serine + citrate => achromobactin (M01058)
  Vibrioferrin biosynthesis, serine + citrate => vibrioferrin (M01059)

Networks
  Methionine metabolism (nt06030)
  Glycine, serine and arginine metabolism (nt06033)
  Folate metabolism (nt06038)
  Cornified envelope formation (nt06545)

Classification
  Compounds with biological roles > Peptides > Amino acids > Common amino acids

Comment
  Same as: D00016

Cross-references
  CAS: 56-45-1
  PubChem: 3365
  ChEBI: 17115
  KNApSAcK: C00001393
  PDB-CCD: SER[PDBj]
  J-GLOBAL: J1.195I
